EC 2.7.4.19: 5-methyldeoxycytidine-5'-phosphate kinase (BRENDA)
Reaction: ATP + 5-methyldeoxycytidine 5'-phosphate = ADP + 5-methyldeoxycytidine diphosphate
Class: Transferases > Transferring phosphorus-containing groups > Phosphotransferases with a phosphate group as acceptor
Synonyms: kinase, 5-methyldeoxycytidylate (phosphorylating)

Protein in Xanthomonas oryzae: only in bacteriophage XP-12-infected, not in uninfected strain [Wang 1982]
Natural substrates and products in Xanthomonas oryzae: ATP + 5-methyldeoxycytidine 5'-phosphate -> ADP + 5-methyldeoxycytidine diphosphate (responsible for phosphorylation of modified deoxynucleotide, induced by bacteriophage infection) [Wang 1982]
Substrates and products in Xanthomonas oryzae: ATP + 5-methyldeoxycytidine 5'-phosphate -> ADP + 5-methyldeoxycytidine diphosphate [Wang 1982]; dATP + 5-methyldeoxycytidine 5'-phosphate -> dADP + 5-methyldeoxycytidine diphosphate [Wang 1982]; dCTP + 5-methyldeoxycytidine 5'-phosphate -> dCDP + 5-methyldeoxycytidine diphosphate [Wang 1982]; poor donor substrates: dGTP or dTTP, no acceptor substrates: dTMP or dGMP [Wang 1982]
Metals and ions in Xanthomonas oryzae: Mg2+ (requirement) [Wang 1982]
Inhibitors (-) in Xanthomonas oryzae: EDTA [Wang 1982]
Specific activity in Xanthomonas oryzae: 0.05 µmol/min/mg [Wang 1982]
Localisation in Xanthomonas oryzae: soluble [Wang 1982]
pH optimum in Xanthomonas oryzae: 7.4-7.6 [Wang 1982]
Temperature optimum in Xanthomonas oryzae: 37 °C (assay at) [Wang 1982]
Storage in Xanthomonas oryzae: -40°C, stable in 10 mM Tris-HCl buffer, pH 7.6, 2 mM 2-mercaptoethanol, 0.1 mM EDTA, 10% v/v glycerol [Wang 1982]
Purification in Xanthomonas oryzae: partial [Wang 1982]

References:
[Wang 1982] Wang, R.Y.H.; Huang, L.H.; Ehrlich, M. A bacteriophage-induced 5-methyldeoxycytidine 5-monophosphate kinase (1982), Biochim. Biophys. Acta, 696, 31-36.